# RutR regulon

Organism: Cellvibrio japonicus Ueda107
Source: RegPrecise 3
Regulator type: Transcription factor
Regulation mode: repressor
Size: 14 genes in 3 operons
Method: comparative genomics reconstruction; positions are relative to the first gene's start codon

Regulated operons:
- xdhA-xdhB-xdhC-pucL-pucM-guaD-COG3748. Sites: ACCTGACTGCACGGACAAAA at -201 (score 4.8); AATTGTCTATTTGGCCAGTC at -77 (score 4.2). Genes: xdhA (CJA_0546): Xanthine dehydrogenase, iron-sulfur cluster and FAD-binding subunit A (1.17.1.4); xdhB (CJA_0547): Xanthine dehydrogenase, molybdenum binding subunit (EC 1.17.1.4); xdhC (CJA_0548): XdhC protein (assists in molybdopterin insertion into xanthine dehydrogenase); pucL (CJA_0549): Uricase (EC 1.7.3.3); pucM (CJA_0550): Hydroxyisourate hydrolase (EC 3.5.2.17); guaD (CJA_0551): Guanine deaminase (EC 3.5.4.3); COG3748 (CJA_0552): Predicted inner membrane protein.
- ppuA-ppuC-ppuD-ppuB-rutR-ssnA. Sites: GACTGGCCAAATAGACAATT at -165 (score 4.5); TTTTGTCCGTGCAGTCAGGT at -41 (score 4.4). Genes: ppuA (CJA_0545): Predicted ABC transporter, ATP-binding protein; ppuC (CJA_0544): Predicted ABC transporter, permease protein; ppuD (CJA_0543): Predicted ABC transporter, inner membrane protein precursor; ppuB (CJA_0542): Predicted ABC transporter, substrate-binding protein precursor; rutR (CJA_0541): Transcriptional regulator RutR of pyrimidine catabolism, TetR family; ssnA (CJA_0540): Predicted chlorohydrolase/aminohydrolase.
- nupP. Site: ATCCATCCAAATGGTCAATT at -70 (score 4.4). Genes: nupP (CJA_0583): Predicted purine nucleoside permease.

Biological process: Pyrimidine utilization
Effector: Uracil
Regulator family: TetR
Regulator locus tag: CJA_0541
Regulog: RutR - Oceanospirillales/Alteromonadales
